Pathway inhibition by targeted agents and their effects on cell proliferation, apoptosis, metastasis and angiogenesis
Overview of Current Targeted Anti-Cancer Drugs for Therapy in Onco-Hematology. Stefania Crisci, et al. Medicina (Kaunas). 2019 Aug;55(8):414. PMC6723645, Figure 1

Schematic of pathway inhibition by targeted agents and their effects on cell proliferation, apoptosis, metastasis and angiogenesis. Receptors for growth factors (VEGFR, FGFR, PDGFR) activate intracellular receptor tyrosine kinases (RTKs) and the downstream RAS/RAF/mitogen-activated protein extracellular kinase (MEK)/extracellular signal-regulated kinase (ERK) signaling pathway, and promote the growth, migration, and morphogenesis of vascular endothelial cells, thus increasing vascular permeability.

Possible Homo sapiens genes, matched automatically to the figure's text: GRB2, SOS1, JUN, FOS, MYC
